NHP2L1: innate immunity interactions
Curated in InnateDB. Organism: Homo sapiens.

BMI1 physically associates with NHP2L1 (physical association). coimmunoprecipitation, epithelial cell, prostate gland, PMID 24457600
RNF2 (RING1B) physically associates with NHP2L1 (physical association). coimmunoprecipitation, epithelial cell, prostate gland, PMID 24457600